MNXR197237: D-glucuronate transport via proton symport, reversible

Reaction: PMF (MNXM01) [side 1] + D-glucuronate (MNXM1105765) [side 1] = PMF (MNXM01) [side 2] + D-glucuronate (MNXM1105765) [side 2]
Mass and charge balanced. Transport between compartments.
Compounds:
- PMF (MNXM01; mnx:PMF), H, charge 1, SMILES [H+]
- D-glucuronate (MNXM1105765; chebi:58720), C6H9O7, charge -1, SMILES O=C([O-])[C@H]1OC(O)[C@H](O)[C@@H](O)[C@@H]1O
EC numbers: 2.A.1.14.-

The same reaction in each source database:
- BiGG GLCURt2r (D-glucuronate transport via proton symport, reversible): D-Glucuronate [cytosol] + H+ [cytosol] = D-Glucuronate [extracellular] + H+ [extracellular]
- BiGG GLCURt2rpp (D-glucuronate transport via proton symport, reversible (periplasm)): D-Glucuronate [cytosol] + H+ [cytosol] = D-Glucuronate [periplasm] + H+ [periplasm]
- BiGG GLCURtly (Glucuronate transport into lysososme): D-Glucuronate [lysosome] + H+ [lysosome] = D-Glucuronate [cytosol] + H+ [cytosol]
- Rhea 72591: D-glucuronate(out) + H(+)(out) = D-glucuronate(in) + H(+)(in)
- ModelSEED rxn05574 (D-glucuronate transport via proton symport, reversible; GLCURt2r; glucuronate transport in via proton symport): H+ [outside] + Glucuronate [outside] = H+ [inside] + Glucuronate [inside]
- ModelSEED rxn08622 (D-glucuronate transport via proton symport, reversible (periplasm); D-glucuronate transport via proton symport, reversible; GLCURt2rpp; glucuronate transport in via proton symport): H+ [outside] + Glucuronate [outside] = H+ [inside] + Glucuronate [inside]
- VMH GLCURt2r: D-glucuronate [extracellular] + h [extracellular] => h [cytosol] + D-glucuronate [cytosol]
- VMH GLCURt2rpp: D-glucuronate [periplasm] + h [periplasm] => h [cytosol] + D-glucuronate [cytosol]
- VMH GLCURtly: h [cytosol] + D-glucuronate [cytosol] => h [lysosome] + D-glucuronate [lysosome]
